Organism: Homo sapiens
Assembly: Heterotetramer

Components:
1. RARA (Retinoic acid receptor alpha, UniProt P10276), 1 copy
2. RXRA (Retinoic acid receptor RXR-alpha, UniProt P19793), 1 copy
3. NCOA2 (Nuclear receptor coactivator 2, UniProt Q15596)

Ligands: 9-cis-retinoic acid (CHEBI:50648); all-trans-retinoic acid (CHEBI:15367)
PDB structures: 3A9E, 1DKF, 1DSZ
Evidence: biological system reconstruction evidence by experimental evidence from mixed species used in manual assertion (ECO:0005543)
References: PMID 21152046

Complex: RXRalpha-RARalpha-NCOA2 retinoic acid receptor complex
Complex Portal accession: CPX-816
Also called: RXR-RAR-NCOA2 complex; NR1B1-NR2B1-NCOA2 complex; RXRA-RARA-TIF2 complex

Member of the nuclear receptor family of ligand-regulated transcription factor complexes controlling the expression of numerous genes with a role in cellular differentiation, proliferation and apoptosis. The 9-cis retinoic acid receptor (retinoid X receptor, RXR) is an important member of the nuclear receptor family because it forms heterodimers with many other receptors, including the all-trans retinoic acid receptor (RAR). RAR and RXR transduce the retinoid signal into a variety of genetic responses, and their functions underlie the essential role played by retinoids in the development and homeostasis of vertebrates. A general model of RAR-RXR-mediated transcription proposes that unliganded RAR-RXR heterodimers are bound to regulatory elements of their target genes and interact with transcriptional repressor complexes such as NCOR/SMRT/SIN3 to recruit histone deacetylases that lead to repression of target gene transcription. Binding of agonist ligand to the nuclear receptor, triggers a conformational change in the ligand binding domain (LBD) with the repositioning of the C-terminal helix H12 creating a binding surface that allow coactivator to bind. Antagonist ligands that prevent the C-terminal helix H12 from adopting its active conformation facilitate the interactions with corepressors.

Properties: All RXR heterodimers cooperatively bind response elements composed of two hexameric half-sites arranged in a direct repeat configuration with characteristic inter-half-site spacings of 1-5 base-pairs (known as DR1-DR5, respectively), giving the complex specificity for a 12-mer motif. DR motifs are asymmetric and can be read in one direction only. RXR-RAR complexes preferentially bind DR2 and DR5 but also associates with DR1 under specific conditions. RXR and partner NR first dimerize, then bind to the DNA which involves polar functional groups in the minor grooves of DNA, as well as a well-ordered hydration spine associating with the DNA structure. A minor groove compression at the protein-protein junction is also electrostatically favorable. Coactivator proteins like NCOA2 contain one or more consensus LXXLL (where X is any amino acid) motifs that form an alpha-helix that fits into the hydrophobic cleft on the LBD to allow activation of target genes.

Gene Ontology: retinoic acid binding (GO:0001972); transcription regulator complex (GO:0005667); DNA-binding transcription factor activity, RNA polymerase II-specific (GO:0000981); mRNA transcription from RNA polymerase II promoter (GO:0042789); retinoic acid-responsive element binding (GO:0044323); RNA polymerase II transcription factor complex (GO:0090575)